Regulon: PaaR regulon
Species: Arthrobacter aurescens TC1
Database: RegPrecise 3
Biological process: Phenylacetic acid degradation
Effector: Phenylacetyl-CoA
Regulator family: TetR
Regulog: PaaR - Micrococcineae
Regulator type: Transcription factor
Regulation mode: repressor
Size: 13 genes in 5 operons
Method: comparative genomics reconstruction; positions are relative to the first gene's start codon

Regulated operons:
- paaA-paaB-paaC-paaD-paaE-paaG. Site: TCTGAACGAACGGTCGGTAATT at -36 (score 5.6). Genes: paaA (AAur_3226): Phenylacetate-CoA oxygenase, PaaA subunit; paaB (AAur_3225): Phenylacetate-CoA oxygenase, PaaB subunit; paaC (AAur_3224): Phenylacetate-CoA oxygenase, PaaC subunit; paaD (AAur_3223): Phenylacetate-CoA oxygenase, PaaD subunit; paaE (AAur_3222): Probable phenylacetic acid degradation NADH oxidoreductase paaE (EC 1.-.-.-); paaG (AAur_3221): Enoyl-CoA hydratase (EC 4.2.1.17).
- paaJ-paaF-paaH. Site: ATAGAACGAACGGTCGGTATAT at -63 (score 4.7). Genes: paaJ (AAur_3260): Beta-ketoadipyl CoA thiolase (EC 2.3.1.-); paaF (AAur_3259): Enoyl-CoA hydratase (EC 4.2.1.17); paaH (AAur_3258): 3-hydroxybutyryl-CoA dehydrogenase (EC 1.1.1.157).
- paaI-paaK. Site: ACCTAATGAACATTCGGTAAAT at -42 (score 5.1). Genes: paaI (AAur_3243): Phenylacetic acid degradation protein PaaI, thioesterase; paaK (AAur_3244): Phenylacetate-coenzyme A ligase (EC 6.2.1.30).
- paaT. Site: CCTAACTGACCGTTCTGTCGGT at -70 (score 5.1). Genes: paaT (AAur_2544): Predicted phylacetic acid transporter PaaT.
- paaZ. Site: TATTACCGAACGGCCGGTCAGT at -61 (score 5.4). Genes: paaZ (AAur_3246): Aldehyde dehydrogenase (EC 1.2.1.3), PaaZ.
